The Membrane Protein Insertase (YidC/Alb3/Oxa1) Family (TC 2.A.9)

Transporter Classification Database family. Class 2: Electrochemical Potential-driven Transporters; subclass 2.A: Porters (uniporters, symporters, antiporters). Superfamily: Guided Entry of Tail-anchored Protein (GET) Superfamily. 21 transport systems.

2.A.9.1.1  Cytochrome oxidase biogenesis protein, Oxa1p (involved in the insertion of a wide range of membrane proteins). Forms a cation-selective channel (4-state; diameter, 0.6 - 2.0 nm), regulated by the membrane potential and association with the substrate protein (Krüger et al. 2012). The structure of the dimeric insertion pore associated with the translating ribosome has been solved (Kohler et al. 2009).
  Example: Oxa1p of Saccharomyces cerevisiae [Yeast mitochondria]
  Substrates: protein polypeptide chain
  Protein: OXA1 (P39952) - Mitochondrial inner membrane protein OXA1 - Saccharomyces cerevisiae (strain ATCC 204508 / S288c) (Baker's yeast) - 4 TMS - Mitochondrion inner membrane / Multi-pass membrane protein
  PMIDs: 8196054, 7816036, 9169868, 17322287, 9171337, 9482871, 14657017, 14562106, 12191770
  Pfam: PF02096

2.A.9.1.2  Mammalian Oxa1L has a C-terminal 100 aa tail that binds ribosomes and promotes translation coupled membrane insertion (Haque et al., 2010).
  Example: Oxa1L of Homo sapiens (Q15070) [Mammals]
  Substrates: protein polypeptide chain
  Protein: OXA1L (Q15070) - Mitochondrial inner membrane protein OXA1L - Homo sapiens (Human) - 4 TMS - Mitochondrion inner membrane / Multi-pass membrane protein
  PMIDs: 7991568, 9247084, 14702039, 15489334
  Pfam: PF02096

2.A.9.1.3  Cytochrome c oxidase assembly protein 18, COX18 of 333 aas and 4 TMSs. Acts transiently as a membrane insertase within the subunit 2 module of Cytochrome oxidase (Bourens and Barrientos 2017). Plays a central role in the translocation and export of the C-terminal part of the COX2 protein into the mitochondrial intermembrane space (Gaisne and Bonnefoy 2006).
  Example: COX18 of Homo sapiens
  Protein: COX18 (Q8N8Q8) - Cytochrome c oxidase assembly protein COX18, mitochondrial - Homo sapiens (Human) - 4 TMS - Mitochondrion inner membrane / Multi-pass membrane protein

2.A.9.1.4  Cox18 (Oxa1-3; Oxa103) of 202 aas and 5 TMSs. Required for the insertion of integral membrane proteins into the mitochondrial inner membrane (Gaisne and Bonnefoy 2006).
  Example: Cox18 of Schizosaccharomyces pombe (Fission yeast)
  Substrates: protein
  Protein: cox18 (O94587) - Cytochrome c oxidase assembly protein cox18, mitochondrial - Schizosaccharomyces pombe (strain 972 / ATCC 24843) (Fission yeast) - 5 TMS - Mitochondrion inner membrane / Multi-pass membrane protein

2.A.9.2.1  Chloroplast protein, ALBINO3 (Alb3). Inserts a subset of light harvesting chlorophyll-binding proteins) (Gerdes et al., 2006). SRP43 (3.A.5.1.2) and the translocase, Alb3, interact directly (Dünschede et al., 2011). SRP43 is an ATP-independent chaperone containing ankyrin repeats required for the biogenesis of the most abundant class of membrane proteins, the light-harvesting chlorophyll a/b-binding proteins (LHCPs) (McAvoy et al. 2018).
  Example: ALBINO3 of Arabidopsis thaliana [Plant chloroplasts]
  Substrates: protein polypeptide chain, protein
  Protein: ALB3 (Q8LBP4) - Inner membrane protein ALBINO3, chloroplastic - Arabidopsis thaliana (Mouse-ear cress) - 6 TMS - Plastid / Multi-pass membrane protein
  Structures: 5E4W
  PMIDs: 9165749, 10617197, 14593172, 10636840, 11524428, 11891220, 14517205
  Pfam: PF02096

2.A.9.2.2  Chloroplast protein ALBINO4 (Alb4) (essential for proper chloroplast biogenesis (Gerdes et al., 2006)Plant chloroplastsALBINO4 of Arabidopsis thaliana (CAJ45566)
  Substrates: protein polypeptide chain
  Protein: ALB4 (Q9FYL3) - ALBINO3-like protein 1, chloroplastic - Arabidopsis thaliana (Mouse-ear cress) - 5 TMS - Plastid / Multi-pass membrane protein
  PMIDs: 12169665, 16595657, 11130712
  Pfam: PF02096

2.A.9.3.1  60 kDa inner membrane protein, YidC (involved in insertion of a wide range of membrane proteins, including the c-subunit of the F-type ATPase (van der Laan et al. 2004) and the anaerobic respiratory complexes (Price and Driessen, 2008). The thrid TMS in YidC contacts the substrate protein (Yu et al., 2008). YidC occupies the lateral gate of the SecYEG translocase and is sequentially displaced by the nascent membrane protein (Sachelaru et al. 2013). Residues involved in interaction with the Sec translocon have been identified (Li et al. 2014). YidC acts as a flexible chaperone, facilitating LacY folding (Zhu et al. 2013; Hennon and Dalbey 2014). The structure of the dimeric insertion pore associated with the translating ribosome has been solved (Kohler et al. 2009). A single copy of YidC interacts with the ribosome at the ribosomal tunnel; a site for membrane protein insertion at the YidC protein-lipid interface has been identified (Wickles et al. 2014). The crystal structure of full-length E. coli YidC revealed that a hydrophilic groove, formed by five transmembrane helices, is a conserved structural feature as compared to the previous YidC structure from Bacillus halodurans, which lacks a periplasmic domain. Structural mapping of the substrate- or Sec protein-contact sites suggested the importance of the groove for the YidC functions as a chaperone and an insertase (Kumazaki et al. 2014). Pf3 is inserted as a helical hairpin, i.e., the prospective TMS moves along the YidC greasy slide comprised of TMS3 and TMS5, whereas the N-terminal tail transiently folds back into the hydrophilic groove of YidC located in the inner leaflet of the membrane until it is translocated to the periplasm in a subsequent step involving the pmf (He et al. 2020). YidC from E. coli forms an ion-conducting pore upon activation by ribosomes (Knyazev et al. 2023).
  Example: YidC of E. coli [Proteobacteria]
  Substrates: protein polypeptide chain
  Protein: yidC (P25714) - Membrane protein insertase YidC - Escherichia coli (strain K12) - 3 TMS - Cell inner membrane / Multi-pass membrane protein
  Structures: 3BLC, 3BS6, 4UTQ, 3wvf, 5M5H, 5MG3, 6AL2
  PMIDs: 7686882, 9278503, 16738553, 2415431, 9804807, 10675323, 10949305, 12068816, 11821429, 12724529, 14506280, 12950181, 16079137
  Pfam: PF02096

2.A.9.3.2  Essential sporulation inner membrane protein, SpoIIIJ is a proposed membrane protein translocase that facilitates the insertion of SpoIIIAE into the membrane (Camp and Losik, 2008). Also facilitates membrane insertion of F-ATPase subunit c from B. subtilis and E. coli. Plays a role in membrane protein biogenesis rather than protein secretion (Saller et al., 2009).
  Example: SpoIIIJ of Bacillus subtilis [Bacteria]
  Substrates: protein polypeptide chain
  Protein: misCA (Q01625) - Membrane protein insertase MisCA - Bacillus subtilis (strain 168) - 6 TMS - Cell membrane / Multi-pass membrane protein
  PMIDs: 1487728, 1552862, 7584024, 9384377, 11889108, 12586834, 12813085
  Pfam: PF02096

2.A.9.3.3  OxaA2 membrane protein biogenesis protein, OxaA2 or YqjG (Saller et al., 2009).
  Example: OxaA2 of Bacillus subtilis (P54544) [Bacteria]
  Substrates: protein polypeptide chain
  Protein: misCB (P54544) - Membrane protein insertase MisCB - Bacillus subtilis (strain 168) - 5 TMS - Cell membrane / Multi-pass membrane protein
  PMIDs: 8969508, 9384377, 11889108, 12586834
  Pfam: PF02096

2.A.9.3.4  YidC homologue
  Example: YidC of Myxococcus xanthus [Proteobacteria]
  Substrates: protein polypeptide chain
  Protein: yidC (Q1CVG1) - Membrane protein insertase YidC - Myxococcus xanthus (strain DK 1622) - 4 TMS - Cell inner membrane / Multi-pass membrane protein

2.A.9.3.5  YidC1 protein insertase. The 3-D structure has been determined at 2.4 Å resolution (see the YidC Family discussion). Most Gram-positive bacteria contain two YidC paralogs. The cytoplasmic domains of Streptococcus mutans membrane protein insertases, YidC1 and YidC2, confer Uunique structural and functional attributes to each paralog (Mishra and Brady 2021).
  Example: YidC1 of Bacillus halodurans [Firmicutes]
  Protein: yidC1 (Q9RCA5) - Membrane protein insertase YidC 1 - Halalkalibacterium halodurans (strain ATCC BAA-125 / DSM 18197 / FERM 7344 / JCM 9153 / C-125) (Bacillus halodurans) - 6 TMS - Cell membrane / Multi-pass membrane protein

2.A.9.3.6  YidC2. The 3-D structure of YidC has been determined (Kumazaki et al. 2014). The conserved positively charged residue within transmembrane segment one (at position 72) is located in a hydrophilic groove that is embedded in the inner leaflet of the lipid bilayer. It is essential in Gram positive bacteria but not Gram negative bacteria or plant chloroplasts (Chen et al. 2014).
  Example: YidC2 of Bacillus halodurans [Firmicutes]
  Substrates: protein polypeptide chain
  Protein: yidC2 (Q9KDP2) - Membrane protein insertase YidC 2 - Halalkalibacterium halodurans (strain ATCC BAA-125 / DSM 18197 / FERM 7344 / JCM 9153 / C-125) (Bacillus halodurans) - 6 TMS - Cell membrane / Multi-pass membrane protein
  Structures: 3WO6, 3WO7

2.A.9.3.7  YidC of 562 aas and 4 - 6 TMSs. It shows sequence similarity to 1.A.106.2.4, TMSs 2 - 3 in both proteins.
  Example: YidC of Sutterella parvirubra
  Substrates: protein polypeptide chain
  Protein: H3KBD2 - Membrane protein insertase YidC - Sutterella parvirubra YIT 11816 - 5 TMS - Cell membrane / Multi-pass membrane protein

2.A.9.3.8  Uncharacterized YidC homologue of 237 aas and 4 - 6 TMSs.
  Example: YidC of Candidatus Harrisonbacteria bacterium
  Protein: OGY67190.1 - hypothetical protein A3I24_03695 - Candidatus Harrisonbacteria bacterium RIFCSPLOWO2_02_FULL_41_13b - 4 TMS

2.A.9.3.9  Uncharacterized YidC homologue of 241 aas and 5 - 6 TMSs.
  Example: YidC of Candidatus Magasanikbacteria bacterium
  Protein: OIO18680.1 - hypothetical protein AUJ37_04930 - Candidatus Magasanikbacteria bacterium CG1_02_41_34 - 5 TMS

2.A.9.3.10  Membrane protein insertase, YidC, of 533 aas and 4 - 6 TMSs.
  Example: YidC of Candidatus Methanoperedenaceae archaeon GB50
  Substrates: protein
  Protein: CAD7783208.1 - Membrane protein insertase YidC - Candidatus Methanoperedenaceae archaeon GB50 - 4 TMS

2.A.9.3.11  Archaeal membrane protein insertase, YidC, of 558 aas and 5 TMSs.
  Example: YidC of an archaeon
  Substrates: protein
  Protein: TSA50101.1 - membrane protein insertase YidC - archaeon - 5 TMS

2.A.9.4.1  Oxa2 (Cox18) YidC homologue (replace E. coli YidC for SecYEG-independent insertion by genetic complementation) (Bloois et al., 2007). YeastOxa2 of Saccharomyces cerevisiae (P53239)
  Substrates: protein polypeptide chain
  Protein: COX18 (P53239) - Cytochrome c oxidase assembly protein COX18, mitochondrial - Saccharomyces cerevisiae (strain ATCC 204508 / S288c) (Baker's yeast) - 5 TMS - Mitochondrion inner membrane / Multi-pass membrane protein
  PMIDs: 10809734, 9169869, 11950926, 14562106
  Pfam: PF02096

2.A.9.5.1  Uncharacterized YidC homologue of 366 aas and 6 or 7 TMSs.
  Example: YidC of Candidatus Wirthbacteria bacterium
  Protein: OIP96972.1 - hypothetical protein AUK40_04235 - Candidatus Wirthbacteria bacterium CG2_30_54_11 - 6 TMS

2.A.9.5.2  Putative YidC of 236 aas and 4 or 5 TMSs.
  Example: YidC of Candidatus Beckwithbacteria bacterium
  Protein: OIN88172.1 - hypothetical protein AUJ59_04380 - Candidatus Beckwithbacteria bacterium CG1_02_47_37 - 4 TMS

2.A.9.5.3  Putative YidC of 383 aas and 7 or 8 TMSs
  Example: YidC of Candidatus Shapirobacteria bacterium
  Protein: OGL55967.1 - hypothetical protein A2195_00430 - Candidatus Shapirobacteria bacterium RIFOXYA1_FULL_39_17 - 7 TMS